pyrithione zinc
Homo sapiens, Comparative Toxicogenomics Database, MeSH C010423

Pyrithione zinc results in increased expression of mRNA:
- ANXA5, BAX, CASP1, CASP8, CDKN1A, CHEK2, CYP1A1, CYP7A1, DDB1, DDIT3, DNAJB4, EPHX2, FMO1, FMO5, GADD45A, GDF15, GPX1, GSR, GSTM3, HSF1, HSP90AA1, HSP90AB1, HSPA4, HSPA5, HSPA8, HSPD1, HSPE1, HSPH1, LTA, MDM2, NFKB1, NOS2, PRDX1, RAD23A, RAD50, SOD1, SOD2, TNF, TP53, UNG (PMID 21424779)
- CRYAB, DNAJA1, EGR1, HMOX1, HSPA1A, HSPA1L, HSPA6 (PMID 19809895)
- MT2A (PMID 20151177)

Pyrithione zinc results in increased expression of protein:
- CRYAB, DNAJA1, HMOX1, HSPA1A, HSPA1L, HSPA6 (PMID 19809895)
- BAX, BBC3, CTSD, MT2A (PMID 20151177)
- CDKN1A, TP53 (PMID 21557991)

Pyrithione zinc results in decreased expression of mRNA:
- BCL2L1, CCNG1, FMO5, IGFBP6, NFKBIA, POR, PTGS1, SERPINE1 (PMID 21424779)

Pyrithione zinc results in increased activity of protein:
- CASP3, CASP7, CASP8, CASP9 (PMID 20151177)
- PARP1 (PMID 21424779)

Pyrithione zinc results in decreased activity of protein:
- KCNH2 (PMID 28551711)
- TGFB1 (PMID 31652400)

Pyrithione zinc results in increased cleavage of protein:
- BID (PMID 20151177)

Pyrithione zinc affects the expression of protein:
- CDKN2A (PMID 21557991)

Pyrithione zinc affects the localization of protein:
- CYCS (PMID 21557991)

Pyrithione zinc results in decreased expression of protein:
- MTOR (PMID 21557991)

Pyrithione zinc affects the phosphorylation of protein:
- RPS6 (PMID 21557991)

Interactions in context:
- [zinc chloride co-treated with pyrithione zinc] results in increased expression of MT2A mRNA (PMID 20801194)
- Pentetic Acid inhibits the reaction [pyrithione zinc results in increased activity of PARP1 protein] (PMID 21424779)
- Pentetic Acid inhibits the reaction [pyrithione zinc results in increased expression of TP53 protein] (PMID 21557991)
- Pentetic Acid inhibits the reaction [pyrithione zinc results in increased phosphorylation of TP53 protein] (PMID 21557991)
- pyrithione zinc results in increased expression of and results in increased phosphorylation of TP53 protein (PMID 20151177)
- pyrithione zinc results in increased phosphorylation of and results in increased activity of TP53 protein (PMID 21557991)

Effects on cell and tissue processes:
- pyrithione zinc results in decreased canonical Wnt signaling pathway, in HEK293 Cells (PMID 31652400)
- pyrithione zinc results in decreased cellular metabolic process, in Embryo, Mammalian, Neural Stem Cells, Cells, Cultured (PMID 31652400)
- pyrithione zinc inhibits the reaction [beta-Naphthoflavone affects cellular zinc ion homeostasis], in Hep G2 Cells, Intracellular Space (PMID 31588062)
